Protein SUMOylation in Human Hepatocellular Carcinoma: A Potential Target of New Drug Discovery and Development
The Role of Protein SUMOylation in Human Hepatocellular Carcinoma: A Potential Target of New Drug Discovery and Development. Hongchao Yuan, et al. Cancers (Basel). 2021 Nov;13(22):5700. PMC8616375, F2

Schematic diagram showing the pathway related to protein SUMOylation. Maturation/de-SUMOylation: SENPs cleave the SUMOs protein from the precursor protein to produce mature SUMO protein; Activation: A thioester bond is formed between the GG of the SUMO protein and the cysteine residue of SAE1/2; Conjugation: A thioester bond is formed between the GG of SUMO protein and the cysteine residue of Ubc9; Ligation: Ubc9 and E3 ligases catalyse GG and target substrate lysine residues to form isopeptide bonds.
